(3E)-4,8-Dimethylnona-1,3,7-triene
KEGG compound C21795

## Reactions
- Nerolidol + [Reduced NADPH---hemoprotein reductase] + Oxygen <=> (3E)-4,8-Dimethylnona-1,3,7-triene + But-3-en-2-one + [Oxidized NADPH---hemoprotein reductase] + 2 H2O (R11949, EC 1.14.14.59)
